arginine degradation I (arginase pathway)

Organism: Mus musculus
Source: MouseCyc (gene list; steps from MetaCyc)

Steps:
1. H2O + L-arginine => urea + L-ornithine (EC 3.5.3.1; ARGINASE-RXN)
2. L-ornithine + 2-oxoglutarate => L-glutamate + L-glutamate 5-semialdehyde (EC 2.6.1.13; ORNITHINE-GLU-AMINOTRANSFERASE-RXN)
3. L-glutamate 5-semialdehyde + H2O + NAD+ => L-glutamate + NADH + 2 H+ (EC 1.2.1.88; RXN-14116)

Genes (4): Arg1, Arg2, Aldh4a1, Oat

Identifier: ARGASEDEG-PWY
Synonyms: L-arginase degradative pathway; L-glutamate biosynthesis
Pathway class: L-arginine Degradation; L-glutamate Biosynthesis
Expected taxonomic range: Embryophyta; Metazoa; Archaea; Bacteria
References: PMID 18621980, 15050972, 3534538, 64178, 3957872, 18419821, 7540694, 8759304, 5674049, 9256072, 2029528, 4579440, 10648527, 9576796, 6124533, 6408859, 3758074, 100070, 13192096

Summary (from the reference record of this pathway):
General Background

Arginase-mediated L-arginine degradation is widely distributed in the biosphere, and is found in all primary kingdoms [PMID 8759304]. The first step in this process, catalyzed by the enzyme arginase, is the hydrolysis of L-arginine to form L-ornithine and urea.

There are many variations of the arginase pathway, since the fate of the products of the arginase reaction may be different in different organisms. Variants of arginase-based L-arginine-degradation pathways include L-arginine degradation I (arginase pathway), L-arginine degradation VI (arginase 2 pathway), and L-arginine degradation VII (arginase 3 pathway).

About This Pathway

This variant is the "classical" arginase pathway, having the widest distribution. The pathway is found in mammals as well as many bacteria. In this pathway L-arginine is converted into L-glutamate in a series of three steps; following the initial step, catalyzed by arginase, L-ornithine is converted to L-glutamate-5-semialdehyde by ornithine aminotransferase (OAT). L-glutamate-5-semialdehyde undergoes a spontaneous conversion to (S)-1-pyrroline-5-carboxylate, which is then converted in the third step, catalyzed by Δ1-pyrroline-5-carboxylate dehydrogenase, mitochondrial, to L-glutamate. In a subsequent step glutamate dehydrogenase (GDH) removes the amino group from L-glutamate, generating 2-oxoglutarate, which is fed to the TCA cycle I (prokaryotic) (see L-glutamate degradation I). Such conversion into L-glutamate is a common route for the degradation of amino acids, including L-glutamine, L-histidine, and L-proline (see the pathways L-glutamine degradation I, L-histidine degradation I and L-proline degradation).

In mammals, the enzymes catalyzing the reactions of this pathway are present in the mitochondrial matrix. There are two isoforms of mammalian arginases - a mitochondrial form, including the humane arginase 2, and a cytosolic form, which includes the human arginase 1. The cytosolic arginases, however, are believed to be involved mostly in the urea cycle (see urea cycle) [PMID 6408859], although this notion has been questioned [PMID 15050972]. Human arginases were found in many tissues, including kidney and prostate, brain, skeletal muscle, placenta, lung, mammary gland, macrophage, uterus, testis, and gut [PMID 9256072, 15050972].

In prokaryotes, this pathway is used for the catabolism of L-arginine as either a carbon or a nitrogen source. Arginases have been detected in and characterized from several species, including bacilii [PMID 2029528, 7540694], agrobacteria [PMID 3758074, 3957872], cyanobacteria [PMID 100070, 10648527], Proteus spp. [PMID 4579440], Thermus aquaticus [PMID 64178], and mycobacteria [PMID 13192096]. However, in most of these cases the fate of L-ornithine is not known [PMID 3534538]. In some cases L-arginine can can be utilized by the organism as both carbon and nitrogen source, while in others it is used only as a nitrogen source. In addition, some organisms possess the enzyme urease, which converts the urea formed by arginase into carbon monoxide and ammonia, a favorite nitrogen source.

In some strains, such as Bacillus licheniformis, the pathway is subject to strong catabolite repression during growth on glucose [PMID 5674049]. In some strains, the pathway is also subject to nitrogen catabolite repression. Such regulation is species specific and is not universal [PMID 6124533].

Although this pathway was not originally believed to act in plants, later studies provided evidence for its existence [PMID 18419821, 18621980]. For example, in Pinus sylvestris (Scots pine), this pathway appears to be required to provide the glutamate that is needed for glutamine biosynthesis during the early stages of seed germination [PMID 18621980]. However, further work will be required to determine if this is the only pathway that operates in plants, or whether additional pathways such as L-arginine degradation VI (arginase 2 pathway) can also contribute to arginine degradation [PMID 18419821, 9576796].
